benzamide
Homo sapiens, Comparative Toxicogenomics Database, MeSH C037689

Benzamide analog results in decreased activity of protein:
- ABL1, LYN (PMID 17376680)
- EGFR, SRC (PMID 15186837)
- HDAC1, HDAC3 (PMID 19362838)
- HSD11B1 (PMID 18553955)
- PYGL (PMID 19758809)
- SIRT1 (PMID 19616958)

Benzamide results in decreased activity of protein:
- PARP1 (PMID 17669606)
- TERT (PMID 16098204)

Benzamide results in increased activity of protein:
- CASP3 (PMID 18695944)

Benzamide analog results in increased activity of protein:
- GCK (PMID 19758809)

Benzamide results in decreased expression of mRNA:
- TEP1 (PMID 16098204)

Benzamide results in decreased expression of protein:
- TEP1 (PMID 16098204)

Benzamide results in decreased ADP-ribosylation of protein:
- TERT (PMID 16098204)

Interactions in context:
- benzamide inhibits the reaction [Methylnitronitrosoguanidine results in increased localization of AIFM1 protein] (PMID 15589979)
- benzamide analog inhibits the reaction [Estradiol promotes the reaction [ESR1 protein binds to CTSD promoter]] (PMID 17157789)
- benzamide analog inhibits the reaction [Tamoxifen promotes the reaction [ESR1 protein binds to CTSD promoter]] (PMID 17157789)
- benzamide analog binds to and results in decreased activity of CXCR1 protein (PMID 17181143)
- benzamide analog inhibits the reaction [Estradiol promotes the reaction [ESR1 protein binds to MYC promoter]] (PMID 17157789)
- benzamide analog inhibits the reaction [Estradiol promotes the reaction [ESR1 protein binds to NCOA3 protein]] (PMID 17157789)
- benzamide analog inhibits the reaction [Estradiol promotes the reaction [ESR1 protein binds to TFF1 promoter]] (PMID 17157789)
- benzamide analog inhibits the reaction [Estradiol results in increased phosphorylation of and results in increased localization of ESR1 protein] (PMID 17157789)
- benzamide analog inhibits the reaction [Tamoxifen promotes the reaction [ESR1 protein binds to MYC promoter]] (PMID 17157789)
- benzamide analog inhibits the reaction [Tamoxifen promotes the reaction [ESR1 protein binds to NCOA3 protein]] (PMID 17157789)
- benzamide analog inhibits the reaction [Tamoxifen promotes the reaction [ESR1 protein binds to TFF1 promoter]] (PMID 17157789)
- benzamide analog inhibits the reaction [Tamoxifen results in increased phosphorylation of and results in increased localization of ESR1 protein] (PMID 17157789)
- benzamide analog binds to and results in increased activity of [GABRA4 protein binds to GABRB3 protein binds to GABRD protein] (PMID 18762200)
- benzamide analog promotes the reaction [gamma-Aminobutyric Acid results in increased activity of [GABRA4 protein binds to GABRB3 protein binds to GABRD protein]] (PMID 18762200)
- benzamide inhibits the reaction [PARP1 protein binds to MOR enhancer mutant form] (PMID 19447888)
- benzamide inhibits the reaction [[PARP1 protein binds to MOR enhancer mutant form] which results in increased expression of MOR mRNA] (PMID 19447888, 19447888)
- benzamide inhibits the reaction [TNF protein promotes the reaction [[PARP1 protein binds to MOR enhancer mutant form] which results in increased expression of MOR mRNA]] (PMID 19447888, 19447888)
- benzamide analog binds to and results in increased activity of MPL protein (PMID 18396041)
- [benzamide results in decreased activity of PARP1 protein] inhibits the reaction [Tetrachlorodibenzodioxin results in decreased abundance of NAD] (PMID 17669606)
- [benzamide results in decreased activity of PARP1 protein] inhibits the reaction [Tetrachlorodibenzodioxin results in decreased abundance of NADP] (PMID 17669606)
